Mutation-caused aberrant DCTN1 to retrograde axonal transport
KEGG network element N01158, Homo sapiens
Type: Variant

[Definition]
DCTN1* // (TUBA+TUBB)

[Steps]
(1) DCTN1* has lost its interaction with (TUBA+TUBB) ((TUBA1A, TUBA1B, TUBA1C, TUBA3C, TUBA3D, TUBA3E, TUBA4A, TUBA8)+(TUBB, TUBB1, TUBB2A, TUBB2B, TUBB3, TUBB4A, TUBB4B, TUBB6, TUBB8)).

[Variants]
* 1639v1 (DCTN1*)  DCTN1 mutaion

[Genes]
* DCTN1; dynactin subunit 1 (GeneID 1639)
* TUBA1A; tubulin alpha 1a (GeneID 7846)
* TUBA1B; tubulin alpha 1b (GeneID 10376)
* TUBA1C; tubulin alpha 1c (GeneID 84790)
* TUBA3C; tubulin alpha 3c (GeneID 7278)
* TUBA3D; tubulin alpha 3d (GeneID 113457)
* TUBA3E; tubulin alpha 3e (GeneID 112714)
* TUBA4A; tubulin alpha 4a (GeneID 7277)
* TUBA8; tubulin alpha 8 (GeneID 51807)
* TUBB; tubulin beta class I (GeneID 203068)
* TUBB1; tubulin beta 1 class VI (GeneID 81027)
* TUBB2A; tubulin beta 2A class IIa (GeneID 7280)
* TUBB2B; tubulin beta 2B class IIb (GeneID 347733)
* TUBB3; tubulin beta 3 class III (GeneID 10381)
* TUBB4A; tubulin beta 4A class IVa (GeneID 10382)
* TUBB4B; tubulin beta 4B class IVb (GeneID 10383)
* TUBB6; tubulin beta 6 class V (GeneID 84617)
* TUBB8; tubulin beta 8 class VIII (GeneID 347688)

[Network maps]
* Amyotrophic lateral sclerosis (nt06464)
* Pathways of neurodegeneration (nt06466)

[Pathways]
* Amyotrophic lateral sclerosis (hsa05014)

[Diseases]
* Amyotrophic lateral sclerosis (ALS) (H00058)

[References]
* Brown RH and Al-Chalabi A. Amyotrophic Lateral Sclerosis. N Engl J Med 377:162-172 (2017) doi:10.1056/NEJMra1603471
* Puls I et al. Mutant dynactin in motor neuron disease. Nat Genet 33:455-6 (2003) doi:10.1038/ng1123
